Pathway: peptidoglycan biosynthesis
Organism: Shewanella denitrificans (strain OS217 / ATCC BAA-1090 / DSM 15013)

Class: Cell wall biogenesis

Member: D-alanine--D-alanine ligase, gene ddl (Sden_2354), UniProt Q12LP2, EC 6.3.2.4
  2 D-alanine + ATP = D-alanyl-D-alanine + ADP + phosphate + H(+) [RHEA:11224]
  Cofactors: Mg(2+), Mn(2+)
  Location: Cytoplasm
  Evidence for the pathway: by sequence model
Member: Phospho-N-acetylmuramoyl-pentapeptide-transferase, gene mraY (Sden_0352), UniProt Q12SC9, EC 2.7.8.13
  UDP-N-acetyl-alpha-D-muramoyl-L-alanyl-gamma-D-glutamyl-meso-2,6-diaminopimeloyl-D-alanyl-D-alanine + di-trans,octa-cis-undecaprenyl phosphate = di-trans,octa-cis-undecaprenyl diphospho-N-acetyl-alpha-D-muramoyl-L-alanyl-D-glutamyl-meso-2,6-diaminopimeloyl-D-alanyl-D-alanine + UMP [RHEA:28386]
  Cofactors: Mg(2+)
  Location: Cell inner membrane; Multi-pass membrane protein
  Evidence for the pathway: by sequence model
Member: Biosynthetic peptidoglycan transglycosylase, gene mtgA (Sden_1156), UniProt Q12Q34, EC 2.4.99.28
  [GlcNAc-(1->4)-Mur2Ac(oyl-L-Ala-gamma-D-Glu-L-Lys-D-Ala-D-Ala)](n)-di-trans,octa-cis-undecaprenyl diphosphate + beta-D-GlcNAc-(1->4)-Mur2Ac(oyl-L-Ala-gamma-D-Glu-L-Lys-D-Ala-D-Ala)-di-trans,octa-cis-undecaprenyl diphosphate = [GlcNAc-(1->4)-Mur2Ac(oyl-L-Ala-gamma-D-Glu-L-Lys-D-Ala-D-Ala)](n+1)-di-trans,octa-cis-undecaprenyl diphosphate + di-trans,octa-cis-undecaprenyl diphosphate + H(+) [RHEA:23708]
  Location: Cell inner membrane; Single-pass membrane protein
  Function: Peptidoglycan polymerase that catalyzes glycan chain elongation from lipid-linked precursors.
  Evidence for the pathway: by sequence model
Member: UDP-N-acetylglucosamine 1-carboxyvinyltransferase, gene murA (Sden_0502), UniProt Q12RY2, EC 2.5.1.7
  phosphoenolpyruvate + UDP-N-acetyl-alpha-D-glucosamine = UDP-N-acetyl-3-O-(1-carboxyvinyl)-alpha-D-glucosamine + phosphate [RHEA:18681]
  Location: Cytoplasm
  Function: Cell wall formation. Adds enolpyruvyl to UDP-N-acetylglucosamine.
  Evidence for the pathway: by sequence model
Member: UDP-N-acetylmuramate--L-alanine ligase, gene murC (Sden_0356), UniProt Q12SC5, EC 6.3.2.8
  UDP-N-acetyl-alpha-D-muramate + L-alanine + ATP = UDP-N-acetyl-alpha-D-muramoyl-L-alanine + ADP + phosphate + H(+) [RHEA:23372]
  Location: Cytoplasm
  Evidence for the pathway: by sequence model
Member: UDP-N-acetylglucosamine--N-acetylmuramyl-(pentapeptide) pyrophosphoryl-undecaprenol N-acetylglucosamine transferase, gene murG (Sden_0355), UniProt Q12SC6, EC 2.4.1.227
  di-trans,octa-cis-undecaprenyl diphospho-N-acetyl-alpha-D-muramoyl-L-alanyl-D-glutamyl-meso-2,6-diaminopimeloyl-D-alanyl-D-alanine + UDP-N-acetyl-alpha-D-glucosamine = di-trans,octa-cis-undecaprenyl diphospho-[N-acetyl-alpha-D-glucosaminyl-(1->4)]-N-acetyl-alpha-D-muramoyl-L-alanyl-D-glutamyl-meso-2,6-diaminopimeloyl-D-alanyl-D-alanine + UDP + H(+) [RHEA:31227]
  Location: Cell inner membrane; Peripheral membrane protein; Cytoplasmic side
  Evidence for the pathway: by sequence model
Member: Glutamate racemase, gene murI (Sden_0232), UniProt Q12SP7, EC 5.1.1.3
  L-glutamate = D-glutamate [RHEA:12813]
  Evidence for the pathway: by sequence model
